Organism: Homo sapiens

Regulation collected from pathway and interaction resources:
- AR (Androgen receptor) regulates transcription of [this gene product] [HTRIdb; PMID 20610535]

Intercellular roles and location: intracellular, transmembrane

Target: SELENOW
Identifier: P63302
Protein name: Selenoprotein W